Organism: Homo sapiens
Source: CORUM
Cell line: HeLa cells
Purification: electron microscopy; x-ray crystallography
Reference: PMID 33335104

Subunits (15):
- POLR3H (RNA polymerase III subunit H): DNA-directed RNA polymerase III subunit RPC8
- POLR3B (RNA polymerase III subunit B): DNA-directed RNA polymerase III subunit RPC2
- POLR3A (RNA polymerase III subunit A): DNA-directed RNA polymerase III subunit RPC1
- POLR2L (RNA polymerase II, I and III subunit L): DNA-directed RNA polymerases I, II, and III subunit RPABC5
- POLR3C (RNA polymerase III subunit C): DNA-directed RNA polymerase III subunit RPC3
- CRCP (CGRP receptor component): DNA-directed RNA polymerase III subunit RPC9
- POLR3F (RNA polymerase III subunit F): DNA-directed RNA polymerase III subunit RPC6
- POLR3G (RNA polymerase III subunit G): DNA-directed RNA polymerase III subunit RPC7
- POLR3D (RNA polymerase III subunit D): DNA-directed RNA polymerase III subunit RPC4
- POLR2H (RNA polymerase II, I and III subunit H): DNA-directed RNA polymerases I, II, and III subunit RPABC3
- POLR1C (RNA polymerase I and III subunit C): DNA-directed RNA polymerases I and III subunit RPAC1
- POLR1D (RNA polymerase I and III subunit D): DNA-directed RNA polymerases I and III subunit RPAC2
- POLR3K (RNA polymerase III subunit K): DNA-directed RNA polymerase III subunit RPC10
- POLR3E (RNA polymerase III subunit E): DNA-directed RNA polymerase III subunit RPC5
- POLR2K (RNA polymerase II, I and III subunit K): DNA-directed RNA polymerases I, II, and III subunit RPABC4

Complex: RNA polymerase III complex
RNA Polymerase (Pol) III is specialized for the transcription of tRNAs and other short, untranslated RNAs. Pol III is a determinant of cellular growth and lifespan across eukaryotes. Upregulation of Pol III transcription is observed in cancer and causative Pol III mutations have been described in neurodevelopmental disorders and hypersensitivity to viral infection. It was reported that a cryo-EM reconstruction at 4.0 Å of human Pol III, allowing mapping and rationalization of reported genetic mutations. Mutations causing neurodevelopmental defects cluster in hotspots affecting Pol III stability and/or biogenesis, whereas mutations affecting viral sensing are located in proximity to DNA binding regions, suggesting an impairment of Pol III cytosolic viral DNA-sensing.
Synonyms: DNA-directed RNA polymerase III complex
Functions: transcription by RNA polymerase III; transcription initiation at RNA polymerase III promoter; termination of RNA polymerase III transcription
